Globoside Globo-A (t18:0)

SwissLipids class SLM:000758213.
Synonyms: alpha-D-GalNAc-(1->3)-[alpha-L-Fuc-beta-(1->2)]-D-Gal-(1->3)-beta-D-GalNAc-(1->3)-alpha-D-Gal-(1->4)-beta-D-Gal-(1->4)-beta-D-Glc-(1<->1')-ceramide(t18:0)
Parent class: Globoside Globo-A
Formula: C65H114N3O38R
SMILES: O([C@@H]1[C@H](O[C@@H](OC[C@@H]([C@@H]([C@@H](CCCCCCCCCCCCCC)O)O)NC(*)=O)[C@@H]([C@H]1O)O)CO)[C@H]2[C@@H]([C@H]([C@H]([C@H](O2)CO)O[C@@H]3[C@@H]([C@H]([C@H]([C@H](O3)CO)O)O[C@H]4[C@@H]([C@H]([C@H]([C@H](O4)CO)O)O[C@H]5[C@@H]([C@H]([C@H]([C@H](O5)CO)O)O[C@@H]6[C@@H]([C@H]([C@H]([C@H](O6)CO)O)O)NC(=O)C)O[C@@H]7O[C@H]([C@H]([C@H]([C@@H]7O)O)O)C)NC(=O)C)O)O)O
ChEBI: CHEBI:141021
Lipid structures in the class: 85